6'-Oxokanamycin C
KEGG compound C21252

Properties
* Formula: C18H34N4O11
* Exact mass: 482.2224
* Mol weight: 482.48

Reactions
* Kanamycin C + Oxygen <=> 6'-Oxokanamycin C + Hydrogen peroxide (R11268, EC 1.1.3.-)
* Kanamycin B + 2-Oxoglutarate <=> 6'-Oxokanamycin C + L-Glutamate (R11270, EC 2.6.1.94)

Pathways
* Neomycin, kanamycin and gentamicin biosynthesis (map00524)
* Biosynthesis of secondary metabolites (map01110)

Cross-references
* PubChem: 315661351
